SPATA31A5 (Homo sapiens): relations recorded in Comparative Toxicogenomics Database

SPATA31A5 is affected by cadmium atom [PMID 35301059].